ADP-ribosylation factor GTPase-activating protein 1
KEGG ortholog K12492
Symbol: ARFGAP1

Pathways
Endocytosis (map04144)

Functional classification
KEGG Orthology (KO) > Brite Hierarchies > Protein families: genetic information processing > Membrane trafficking
Membrane trafficking > Endosome - Golgi transport > Arf GTPases and associated proteins > Arf GTPase associated proteins

Genes in model organisms
Homo sapiens (human): ARFGAP1
Mus musculus (house mouse): Arfgap1
Drosophila melanogaster (fruit fly): ArfGAP1
Caenorhabditis elegans (nematode): K02B12.7
Saccharomyces cerevisiae (budding yeast): GCS1
Arabidopsis thaliana (thale cress): AGD7, AGD6
Rattus norvegicus (rat): Arfgap1
Danio rerio (zebrafish): arfgap1
Schizosaccharomyces pombe (fission yeast): SPOM_SPCC622.14
Oryza sativa japonica (Japanese rice): 4332427

References
Makler V et al. ADP-ribosylation factor-directed GTPase-activating protein. Purification and partial characterization. J Biol Chem 270:5232-7 (1995) PMID:7890632
